Drug: Rovalpituzumab (USAN)
KEGG drug D11117

## Properties
Formula: C6416H9894N1698O2028S46
Exact mass: 144649.0427
Mol weight: 144738.44
Type: Peptide Monoclonal antibody
Sequence: (Heavy chain) QVQLVQSGAE VKKPGASVKV SCKASGYTFT NYGMNWVRQA PGQGLEWMGW INTYTGEPTY ADDFKGRVTM TTDTSTSTAY MELRSLRSDD TAVYYCARIG DSSPSDYWGQ GTLVTVSSAS TKGPSVFPLA PSSKSTSGGT AALGCLVKDY FPEPVTVSWN SGALTSGVHT FPAVLQSSGL YSLSSVVTVP SSSLGTQTYI CNVNHKPSNT KVDKKVEPKS CDKTHTCPPC PAPELLGGPS VFLFPPKPKD TLMISRTPEV TCVVVDVSHE DPEVKFNWYV DGVEVHNAKT KPREEQYNST YRVVSVLTVL HQDWLNGKEY KCKVSNKALP APIEKTISKA KGQPREPQVY TLPPSRDELT KNQVSLTCLV KGFYPSDIAV EWESNGQPEN NYKTTPPVLD SDGSFFLYSK LTVDKSRWQQ GNVFSCSVMH EALHNHYTQK SLSLSPG (Light chain) EIVMTQSPAT LSVSPGERAT LSCKASQSVS NDVVWYQQKP GQAPRLLIYY ASNRYTGIPA RFSGSGSGTE FTLTISSLQS EDFAVYYCQQ DYTSPWTFGQ GTKLEIKRTV AAPSVFIFPP SDEQLKSGTA SVVCLLNNFY PREAKVQWKV DNALQSGNSQ ESVTEQDSKD STYSLSSTLT LSKADYEKHK VYACEVTHQG LSSPVTKSFN RGEC (Disulfide bridge: H22-H96, H145-H201, H221-L214, H227-H'227, H230-H'230, H262-H322, H368-H426, H'22-H'96, H'145-H'201, H'221-L'214, H'262-H'322, H'368-H'426, L23-L88, L134-L194, L'23-L'88, L'134-L'194)

## Efficacy
Antineoplastic, Anti-DLL3 antibody

## Targets
DLL3

## Pathways of the targets
Notch signaling pathway (hsa04330)
Th1 and Th2 cell differentiation (hsa04658)
Pathways in cancer (hsa05200)

## Classification
Target-based classification of drugs > Not elsewhere classified > Environmental information processing > Notch signaling > DLL3

## Cross-references
CAS: 1613313-01-1
PubChem: 376219041
